Caption: Schematic representation of the NGF metabolic pathway and its altered state in Alzheimer’s and Down syndrome pathology. (A) In the healthy brain, proNGF is co-released in the extracellular space with zymogens and convertases involved in its maturation and degradation. proNGF is cleaved to yield mNGF by plasmin, itself derived from the cleavage of plasminogen by tPA, a process regulated by neuroserpin. mNGF then dimerizes and binds to p75/TrkA receptor complexes on presynaptic terminals of BFCNs, followed by the retrograde transport of mNGF to their cell bodies in the basal forebrain. Receptor-unbound mNGF is rapidly degraded by MMP-9 and MMP-3, which are produced from their pro-proteins under the control of TIMP-1. (B) In Alzheimer’s disease and in Down syndrome brains, increased neuroserpin and decreased tPA lead to reductions in the maturation of proNGF to mNGF by limiting plasmin concentrations. Further, decreased TIMP-1 and increased MMP-3/MMP-9 result in the excessive degradation of unbound mNGF. These changes result in impaired trophic support to BFCNs, leading to their atrophy.
Paper: Nerve Growth Factor Compromise in Down Syndrome. Sonia Do Carmo, et al. Front Aging Neurosci. 2021;13:719507. PMC8381049, F1
Pathway figure: Nerve Growth Factor Compromise in Down Syndrome
